TRERF1 (transcriptional regulating factor 1)
Homo sapiens, TRRUST v2

Content: regulatory links found by sentence-based text mining and checked by hand

Repressed targets (6):
- CD40 (CD40 molecule): PMID 18652845
- CD80 (CD80 molecule): PMID 18652845
- CD86 (CD86 molecule): PMID 18652845
- LILRB1 (leukocyte immunoglobulin like receptor B1): PMID 18652845
- LILRB2 (leukocyte immunoglobulin like receptor B2): PMID 18652845
- LILRB4 (leukocyte immunoglobulin like receptor B4): PMID 18652845

Targets, direction not stated (1):
- CCR7 (C-C motif chemokine receptor 7): PMID 17006331
